Possible Homo sapiens genes, matched automatically to the figure's text: FRAT1, APC, GSK3B, CTNNB1, RUNX2, LRP6, LRP5

Caption: . Mechanism of activation of the Wnt/β-catenin signalling pathway via lithium released from Li/CPC.
Paper: Acceleration of bone regeneration by activating Wnt/β-catenin signalling pathway via lithium released from lithium chloride/calcium phosphate cement in osteoporosis. Li Li, et al. Sci Rep. 2017;7:45204. PMC5364554, Figure 9
Pathway figure: Acceleration of bone regeneration by activating Wnt/Beta-catenin signalling pathway via lithium released from lithium chloride/calcium phosphate cement in osteoporosis
